ectoine biosynthetic gene cluster from Methylomicrobium alcaliphilum (MIBiG BGC0000859)

Organism: Methylomicrobium alcaliphilum (NCBI taxon 271065)
Biosynthetic class: other
Locus: EU523735.1
Annotation: completeness unknown, quality questionable.

Compounds
- ectoine: C6H10N2O2, 142.0742 Da; SMILES CC1=NCC[C@H](N1)C(=O)O; database ids pubchem:126041

Genes, in cluster order
- ectA (ACB30330.1): L-2,4-diaminobutyric acid acetyltransferase
- ectB (ACB30331.1): L-2,4-diaminobutyric acid aminotransferase. predicted role: biosynthetic, additional; domain order Aminotran_3
- ectC (ACB30332.1): ectoine synthase. predicted role: biosynthetic; domains ectoine_synt
- ask (ACB30333.1): aspartokinase

References: doi:10.1007/s00792-011-0396-x